Pathway figure: Diagnostic Pathway for Invasive Gastric Candidiasis and Ruling Out Candidiasis
Paper: Invasive Gastric Candidiasis With Concurrent Clostridioides difficile Colitis: A Case Report and Review of the Literature. Alexander Muacevic, et al. Cureus. 2025 Jul 16;17(7). PMC12356695, F5

Caption: PAS, Periodic Acid-Schiff; GMS, Grocott’s Methenamine Silver; CFW, Calcofluor White; 1,3 BDG, 1,3 β-D-glucan
